Regulator: PDP1
Type: protein
Organism: Homo sapiens
Identifier: Q9P0J1
Protein name: [Pyruvate dehydrogenase [acetyl-transferring]]-phosphatase 1, mitochondrial

Targets:
1. PDP1 up-regulates the activity of PDHA1 by dephosphorylation at Ser300, Ser293, Ser232. PMID 7782287, PMID 20208177
2. PDP1 down-regulates SMAD1 by dephosphorylation. PMID 16510868